Relations between molecules in a Homo sapiens pathway from HumanCyc.
Pathway Commons derived these pairs by rule from the database's reactions. Any PMIDs belong to those reactions, and may not test the pair.

- Each of PANK1, PANK3 catalyses a step that precedes the step catalysed by PPCS [PMID 11479594, 11923312, 12095677, 12554685, 12906824, 14523052 and 7 more].
- PANK2 catalyses a step that precedes the step catalysed by PPCS [PMID 11479594, 11923312, 12095677, 12554685, 12906824, 14523052 and 6 more].
- PANK4 catalyses a step that precedes the step catalysed by PPCS [PMID 11923312].
- PPCDC catalyses a step that precedes the step catalysed by COASY [PMID 11923312, 11994049, 14514684, 15581364].
- PPCS catalyses a step that precedes the step catalysed by PPCDC [PMID 11923312, 12906824, 15581364].
- Each of (R)-4'-phosphonatopantothenate(3-), L-cysteine zwitterion is consumed under control of PPCS [PMID 11923312, 12906824].
- (R)-pantothenate is consumed under control of PANK1, PANK3 [PMID 11479594, 12095677, 12554685, 14523052, 15105273, 15893380 and 5 more]; PANK2 [PMID 11479594, 12095677, 12554685, 14523052, 15105273, 15893380 and 4 more]; PANK4.
- Each of 3'-dephospho-CoA(2-), D-pantetheine 4'-phosphate(2-) is consumed under control of COASY [PMID 11923312, 11994049, 14514684].
- N-[(R)-4-phosphonatopantothenoyl]-L-cysteinate(3-) is consumed under control of PPCDC [PMID 11923312, 15581364].
- (R)-4'-phosphonatopantothenate(3-) is used to produce adenosine 5'-monophosphate(2-) [PMID 11923312, 12906824]; N-[(R)-4-phosphonatopantothenoyl]-L-cysteinate(3-) [PMID 11923312, 12906824, 15893380].
- (R)-pantothenate is used to produce (R)-4'-phosphonatopantothenate(3-) [PMID 11479594, 12095677, 12554685, 14523052, 15105273, 15893380 and 4 more].
- L-cysteine zwitterion is used to produce adenosine 5'-monophosphate(2-) [PMID 11347887, 11923312, 12906824, 15779907]; N-[(R)-4-phosphonatopantothenoyl]-L-cysteinate(3-) [PMID 11923312, 12906824].
- 3'-dephospho-CoA(2-) is used to produce coenzyme A(4-) [PMID 11923312, 11994049, 13163064, 14514684, 15893380].
- N-[(R)-4-phosphonatopantothenoyl]-L-cysteinate(3-) is used to produce D-pantetheine 4'-phosphate(2-) [PMID 11923312, 15581364].
- D-pantetheine 4'-phosphate(2-) is used to produce 3'-dephospho-CoA(2-) [PMID 11994049, 14514684].
- COASY controls production of 3'-dephospho-CoA(2-), coenzyme A(4-) [PMID 11923312, 11994049, 14514684].
- Each of PANK1, PANK3 controls production of (R)-4'-phosphonatopantothenate(3-) [PMID 11479594, 12095677, 12554685, 14523052, 15105273, 15893380 and 5 more].
- PANK2 controls production of (R)-4'-phosphonatopantothenate(3-) [PMID 11479594, 11923312, 12095677, 12554685, 14523052, 15105273 and 5 more].
- PANK4 controls production of (R)-4'-phosphonatopantothenate(3-).
- PPCDC controls production of D-pantetheine 4'-phosphate(2-) [PMID 11923312, 15581364].
- PPCS controls production of N-[(R)-4-phosphonatopantothenoyl]-L-cysteinate(3-), adenosine 5'-monophosphate(2-) [PMID 11923312, 12906824].
- (R)-4'-phosphonatopantothenate(3-) reacts with L-cysteine zwitterion [PMID 11923312, 12906824].

Genes (7): COASY, PANK1, PANK2, PANK3, PANK4, PPCDC, PPCS
Small molecules (8): (R)-4'-phosphonatopantothenate(3-); (R)-pantothenate; 3'-dephospho-CoA(2-); D-pantetheine 4'-phosphate(2-); L-cysteine zwitterion; N-[(R)-4-phosphonatopantothenoyl]-L-cysteinate(3-); adenosine 5'-monophosphate(2-); coenzyme A(4-)

Pathway: coenzyme A biosynthesis